Relations of Homo sapiens ALDH5A1 in Comparative Toxicogenomics Database, through Pathway Commons
This database curates links between chemicals and genes. Its gene-to-gene pairs are inferred by rule, often only because both genes are linked to the same chemical, so the cited papers may not show a direct effect.

ALDH5A1 changes the state of GH1 [PMID 10657535, 17438226].
ALDH5A1 controls production of 4-hydroxybutyric acid [PMID 17438226].
ALDH5A1 has its expression controlled by NOG [PMID 27188386].
ALDH5A1 is affected by CGP 52608 [PMID 28238834]; Copper [PMID 20971185]; Heliotrine [PMID 26100227]; Lactic Acid [PMID 30851411]; N(alpha)-methyl-L-tryptophan [PMID 31054353]; Senkirkine [PMID 26100227]; acrylamide [PMID 32763439]; aflatoxin B1 [PMID 20106945, 27153756]; all-trans-retinoic acid [PMID 23724009, 33167477]; aristolochic acid A [PMID 33212167]; atrazine [PMID 22378314]; beauvericin [PMID 32407736]; benzo[a]pyrene [PMID 20064835, 21632981, 27901495, 32234424]; bisphenol A [PMID 30903817]; bisphenol F [PMID 34186270]; bortezomib [PMID 20977926]; butanal [PMID 26079696]; cisplatin [PMID 27392435]; copper(II) sulfate [PMID 19549813]; cyclosporin A [PMID 20106945, 25562108, 27989131]; dorsomorphin [PMID 27188386]; doxorubicin [PMID 29803840]; enniatin [PMID 32407736]; lead(0) [PMID 28903495]; leflunomide [PMID 28988120, 29427785].
ALDH5A1 is affected by methylmercury chloride [PMID 28001369]; motexafin gadolinium [PMID 16357179]; nickel atom [PMID 24768652, 25583101]; nickel sulfate [PMID 22714537]; paracetamol [PMID 17562736, 25704631, 29067470]; perfluorooctanoic acid [PMID 26879310]; polychlorobiphenyl [PMID 21334430]; pyrrolizidine alkaloid [PMID 26100227]; quercetin [PMID 21632981]; silicon dioxide [PMID 25351596]; sunitinib [PMID 31533062]; tetrahydropalmatine [PMID 20109541]; thapsigargin [PMID 22378314]; thimerosal [PMID 27188386]; tunicamycin [PMID 22378314]; valproic acid [PMID 26272509, 27188386, 29501571]; vorinostat [PMID 27188386]; zinc acetate [PMID 16357179].
ALDH5A1 is in a complex with RORA.